# The Putative Metal Transporter (PmtA) Family (TC 9.B.79)

Transporter Classification Database family. Class 9: Incompletely Characterized Transport Systems; subclass 9.B: Putative transport proteins. 1 transport systems.

9.B.79.1.1  The PmtA protein (putative metal transporter) BacteriaPmtA of Streptococcus pyogenes (Q99Z25)
  Substrates: metal cation
  Protein: Q99Z25 - PmtA - Streptococcus pyogenes serotype M1 - 4 TMS - Cell membrane / Multi-pass membrane protein
  PMIDs: 11296296